1,2-di-(9Z-hexadecenoyl)-sn-glycero-3-phosphocholine (cpd41226) in ModelSEED biochemistry

formula C40H76NO8P, charge 0; SMILES CCCCCC/C=C\CCCCCCCC(=O)OC[C@H](COP(=O)([O-])OCC[N+](C)(C)C)OC(=O)CCCCCCC/C=C\CCCCCC; InChIKey GPWHCUUIQMGELX-VHQDNGOZSA-N

Synonyms: (2R)-2,3-bis[(9Z)-hexadec-9-enoyloxy]propyl 2-(trimethylazaniumyl)ethyl phosphate; 1,2-Dipalmitoleoyl-sn-glycero-3-phosphorylcholine; GPCho(16:1/16:1); GPCho(16:1n7/16:1n7); GPCho(16:1w7/16:1w7); GPCho(32:2); L-Dipalmitoleoyllecithin; PC 16:1(9Z)/16:1(9Z)

ChEBI 83717

Formed in:
- CDPcholine + 1,2-di-(9Z-hexadecenoyl)-sn-glycerol <=> CMP + H+ + 1,2-di-(9Z-hexadecenoyl)-sn-glycero-3-phosphocholine (rxn53686)
- 1-(9Z-hexadecenoyl)-sn-glycero-3-phosphocholine + 1'-[1,2-di-(9Z-octadecenoyl)-sn-glycero-3-phospho]-3'-[1-(9Z-octadecenoyl)-2-(9Z-hexadecenoyl)-sn-glycero-3-phospho]-glycerol <=> 1'-[1,2-di-(9Z-octadecenoyl)-sn-glycero-3-phospho]-3'-[1-(9Z-octadecenoyl)-sn-glycero-3-phospho]-glycerol + 1,2-di-(9Z-hexadecenoyl)-sn-glycero-3-phosphocholine (rxn56389)
Consumed in:
- 1-Palmitoylglycerophosphocholine + 1,2-di-(9Z-hexadecenoyl)-sn-glycero-3-phosphocholine <=> 1-(9Z-hexadecenoyl)-sn-glycero-3-phosphocholine + 1-hexadecanoyl-2-(9Z-hexadecenoyl)-sn-glycero-3-phosphocholine (rxn51799)